Organism: Treponema pallidum (strain DSM 117211 / Nichols)

Member: Phosphatidylglycerol--prolipoprotein diacylglyceryl transferase, gene lgt (TP_0852), UniProt O83824, EC 2.5.1.145
  L-cysteinyl-[prolipoprotein] + a 1,2-diacyl-sn-glycero-3-phospho-(1'-sn-glycerol) = an S-1,2-diacyl-sn-glyceryl-L-cysteinyl-[prolipoprotein] + sn-glycerol 1-phosphate + H(+) [RHEA:56712]
  Location: Cell inner membrane; Multi-pass membrane protein
  Function: Catalyzes the transfer of the diacylglyceryl group from phosphatidylglycerol to the sulfhydryl group of the N-terminal cysteine of a prolipoprotein, the first step in the formation of mature lipoproteins.
  Evidence for the pathway: by sequence model

Pathway: lipoprotein biosynthesis (diacylglyceryl transfer) (protein modification) in Treponema pallidum (strain DSM 117211 / Nichols).
